MNXR174380: L-iduronidase

Reaction: alpha-L-iduronic acid + Dermatan-NacGal = DERMATAN-L-IDURONATE + H2O
Not balanced or not checked.
Compounds:
- alpha-L-iduronic acid (MNXM3634; chebi:43394), C6H10O7, charge 0, SMILES O=C(O)[C@@H]1O[C@@H](O)[C@H](O)[C@@H](O)[C@@H]1O
- Dermatan-NacGal (MNXM738280; seedM:cpd26949), C8H13NO6*2, charge 0, SMILES [*]O[C@@H]1O[C@H](CO)[C@H](O)[C@H](O[*])[C@H]1NC(C)=O
- DERMATAN-L-IDURONATE (MNXM729677; seedM:cpd26849), C54H80N3O44*3, charge -2, SMILES [*][NH2+][C@@H](CO[C@@H]1OC[C@@H](O[C@@H]2O[C@H](CO)[C@H](O)[C@H](O[C@@H]3O[C@H](CO)[C@H](O)[C@H](O[C@@H]4O[C@@H](C(=O)[O-])[C@@H](O[C@@H]5O[C@H](CO)[C@H](O)[C@H](O[C@@H]6O[C@@H](C(=O)[O-])[C@@H](O[C@@H]7O[C@H](CO)[C@H](O)[C@H](O[C@@H]8O[C@@H](C(=O)[O-])[C@@H](O[*])[C@H](O)[C@H]8O)[C@H]7NC(C)=O)[C@H](O)[C@H]6O)[C@H]5NC(C)=O)[C@H](O)[C@H]4O)[C@H]3O)[C@H]2O)[C@H](O)[C@H]1O)C([*])=O
- H2O (WATER; mnx:WATER), H2O, charge 0, SMILES [H]O[H]
EC numbers: 3.2.1.76 (L-iduronidase)

The same reaction in each source database:
- ModelSEED rxn17991 (L-iduronidase; 3.2.1.76-RXN.c; alpha-L-iduronidase; glycosaminoglycan alpha-L-iduronohydrolase): H2O + DERMATAN-L-IDURONATE = IdoA + Dermatan-NacGal
